# Wieland-Gumlich aldehyde
KEGG compound C22925
Also called: Caracurine VII; 1-Deacetyldiaboline; 17,18-Epoxy-17-hydroxycur-19-ene; (19E)-17,18-Epoxy-17-hydroxycur-19-ene

[Reactions]
18-Hydroxynorfluorocurarine + NADPH + H+ <=> Wieland-Gumlich aldehyde + NADP+ (R13333, EC 1.5.1.57)
Wieland-Gumlich aldehyde + Malonyl-CoA <=> Prestrychnine + CoA (R13334, EC 2.3.1.325)
Wieland-Gumlich aldehyde + Acetyl-CoA <=> Diaboline + CoA (R13335, EC 2.3.1.326)

[Pathways]
Indole alkaloid biosynthesis (map00901)
Metabolic pathways (map01100)
Biosynthesis of secondary metabolites (map01110)
